GRPEL1 (GrpE-like 1, mitochondrial (E. coli))
Signalling relations curated in SPIKE. Organism: Homo sapiens.

- Upstream: MYC activates (+) GRPEL1 by transcription regulation. MYC putative target genes [Zeller 2006, PMID 17093053]
- Interacts with: PRKAB1 (Y2H) [PMID 17145710, 17353931]; VHL (Y2H) [PMID 17145710]; HLA-B (Y2H) [PMID 17145710, 17353931]; EIF6 (Y2H) [PMID 17145710, 17353931]